Organism: Homo sapiens

Regulation collected from pathway and interaction resources:
1. AR (Androgen receptor) regulates transcription of [this gene product] [HTRIdb; PMID 20610535]
2. Binding partners, no direction known: TBRG4 [HuRI, IntAct; PMID 32296183]

Intercellular roles and location: intracellular

Target: FAM114A2
Identifier: Q9NRY5
Protein name: Protein FAM114A2